Cytotoxic T lymphocyte (CTL) induced apoptosis signalling pathways
Immune escape mechanisms in ALCL. J J Oudejans, et al. J Clin Pathol. 2003 Jun;56(6):423-425. PMC1769972, F1

Schematic representation of cytotoxic T lymphocyte (CTL) induced apoptosis signalling pathways. When released into the cytoplasm of the target cell, granzyme B can activate caspase 3, both directly and indirectly, by truncation of the proapoptotic bcl-2 family member Bid (t-Bid), resulting in activation of the caspase 9 mediated pathway. Ligation of the FAS death receptor by CTL secreted FAS ligand will result in activation of caspase 8, again resulting in activation of caspase 3 with execution of apoptosis.
